MNXR194485: steroid C-25 hydroxylase

Reaction: AH2 + calcidiol = calciol + A + H2O
Not balanced or not checked.
Compounds:
- AH2 (MNXM1105763; chebi:17499), H4*, charge 0, SMILES [H][*]([H])([H])[H]
- calcidiol (MNXM1371240; chebi:17933), C27H44O2, charge 0, SMILES C=C1CC[C@H](O)C/C1=C/C=C1\CCC[C@]2(C)[C@@H]([C@H](C)CCCC(C)(C)O)CC[C@@H]12
- calciol (MNXM1364326; chebi:28940), C27H44O, charge 0, SMILES C=C1CC[C@H](O)C/C1=C/C=C1\CCC[C@]2(C)[C@@H]([C@H](C)CCCC(C)C)CC[C@@H]12
- A (MNXM35; chebi:13193), H4*, charge 0, SMILES [H][*]([H])([H])[H]
- H2O (WATER; mnx:WATER), H2O, charge 0, SMILES [H]O[H]
EC numbers: 1.17.99.10 (steroid C-25 hydroxylase)

The same reaction in each source database:
- Rhea 65660: calciol + A + H2O = calcidiol + AH2
